Organism: Homo sapiens
Source: PhosphoSitePlus regulatory sites

Modified sites with a known effect (2):
- Y501 phosphorylation: GTAGLSTyLYNRQRK | domain TM | function: protein processing | note: proteolytic cleavage | PMID 14973144
- Y512 phosphorylation: RQRKIKKyRLQQAQK | function: molecular association, regulation; protein processing | process: cell motility, altered; cell adhesion, altered | protein binding: SHP-2 (induced) | PMID 10864922; 12902516; 14973144

Protein: ICAM1 (intercellular adhesion molecule 1)
Protein type: Cell adhesion; Immunoglobulin superfamily; Membrane protein, integral
UniProt: P05362
